Candidate Homo sapiens genes, from OCR of the figure and alias matching: GAPDH, FASN, ACACA, DES, ACADM, HADHA

Caption: ZIKV-induced neuronal progenitor subtype-specific metabolic alterations. Schematic representation of the differential metabolic dysregulation caused by ZIKV replication in cortical progenitors at different stages of maturation. (A) Increased abundance and size of lipid droplets with reduced mitochondrial size and abundance (blue colour) in Env +ve early hi-NPCs during early stages of ZIKV replication. (B) Normal abundance of lipid droplets, normal mitochondria size and abundance (yellow colour) in Env +ve late hi-NPCs during early stages of ZIKV replication. (C) Normal abundance of lipid droplets, normal mitochondria size and abundance (yellow colour) in Env +ve early hi-NPCs during late stages of ZIKV replication. (D) Normal abundance of lipid droplets with reduced mitochondrial size and abundance (blue colour) in Env +ve late hi-NPCs during late stages of ZIKV replication. Black arrows representing normal fluxes of each main metabolic pathway. Black dotted arrows representing potentially dysregulated metabolic pathways. Red arrows highlighting increased pathways assessed by protein expression. Gene/protein names in red corresponding to increased levels whilst those in black corresponding to unaltered levels compared to non-infected controls.
Paper: Zika virus-induces metabolic alterations in fetal neuronal progenitors that could influence in neurodevelopment during early pregnancy. Javier Gilbert-Jaramillo, et al. Biol Open. 2023 Apr 15;12(4):bio059889. PMC10151830, F7
Pathway figure: Zika virus-induces metabolic alterations in fetal neuronal progenitors that could influence in neurodevelopment during early pregnancy
